CDP-diacylglycerol biosynthesis in Shewanella amazonensis (strain ATCC BAA-1098 / SB2B)

Class: Phospholipid metabolism

Sub-pathway: CDP-diacylglycerol from sn-glycerol 3-phosphate
Step 1 of 3: Glycerol-3-phosphate acyltransferase, gene plsB (Sama_3480), UniProt A1SBC6, EC 2.3.1.15
  sn-glycerol 3-phosphate + an acyl-CoA = a 1-acyl-sn-glycero-3-phosphate + CoA [RHEA:15325]
  Location: Cell inner membrane; Peripheral membrane protein; Cytoplasmic side
  Evidence for the pathway: by sequence model
